Organism: Penicillium rubens (strain ATCC 28089 / DSM 1075 / NRRL 1951 / Wisconsin 54-1255) (Penicillium chrysogenum)

Sub-pathway: aristolochene from farnesyl diphosphate
Step 1 of 1: Aristolochene synthase prx2, gene pxr2, UniProt B6H063, EC 4.2.3.9
  (2E,6E)-farnesyl diphosphate = (+)-aristolochene + diphosphate [RHEA:19825]
  Cofactors: Mg(2+)
  Function: Aristolochene synthase; part of the gene cluster that mediates the biosynthesis of PR-toxin, a bicyclic sesquiterpene belonging to the eremophilane class and acting as a mycotoxin (PubMed:24239699). The first step of the pathway is catalyzed by the aristolochene synthase which performs the cyclization of trans,trans-farnesyl diphosphate (FPP) to the bicyclic sesquiterpene aristolochene (PubMed:24239699). Following the formation of aristolochene, the non-oxygenated aristolochene is converted to the trioxygenated intermediate eremofortin B, via 7-epi-neopetasone (PubMed:24239699). This conversion appears to involve three enzymes, a hydroxysterol oxidase-like enzyme, the quinone-oxidase prx3 that forms the quinone-type-structure in the bicyclic nucleus of aristolochene with the C8-oxo group and the C-3 hydroxyl group, and the P450 monooxygenase prx9 that introduces the epoxide at the double bond between carbons 1 and 2 (By similarity) (PubMed:24239699). No monoxy or dioxy-intermediates have been reported to be released to the broth, so these three early oxidative reactions may be coupled together (PubMed:24239699). Eremofortin B is further oxidized by another P450 monooxygenase, that introduces a second epoxide between carbons 7 and 11 prior to acetylation to eremofortin A by the acetyltransferase prx11 (By similarity). The second epoxidation may be performed by a second P450 monooxygenase (PubMed:24239699). After the acetylation step, the conversion of eremofortin A to eremofortin C and then to PR-toxin requires only two enzymes (PubMed:24239699). First the conversion of eremofortin A to eremofortin C proceeds by oxidation of the side chain of the molecule at C-12 and is catalyzed by the short-chain oxidoreductase prx1 (PubMed:24239699). The cytochrome P450 monooxygenase prx8 also plays a role in this step (By similarity). The primary alcohol formed at C-12 is finally oxidized by the short-chain alcohol dehydrogenase prx4 that forms PR-toxin (PubMed:24239699).
  Evidence for the pathway: by similarity

Pathway: aristolochene biosynthesis (sesquiterpene biosynthesis) in Penicillium rubens (strain ATCC 28089 / DSM 1075 / NRRL 1951 / Wisconsin 54-1255) (Penicillium chrysogenum).
